Fluorocarbons
Homo sapiens, Comparative Toxicogenomics Database, MeSH D005466

Fluorocarbons affects the expression of protein:
- GDF15, IL6 (PMID 38537583)

Fluorocarbons analog results in increased expression of mRNA:
- PTPN11 (PMID 27572461)

Fluorocarbons analog results in increased phosphorylation of protein:
- PXN (PMID 27572461)

Interactions in context:
- Fluorocarbons inhibits the reaction [Lipopolysaccharides results in increased secretion of CXCL8 protein] (PMID 21933601)
- [Fluorocarbons results in increased abundance of perfluorohexanesulfonic acid] which results in decreased expression of GOT1 protein (PMID 37355130)
- [Fluorocarbons results in increased abundance of perfluorohexanesulfonic acid] which results in decreased expression of GPT protein (PMID 37355130)
- Fluorocarbons inhibits the reaction [Lipopolysaccharides results in increased secretion of ICAM1 protein] (PMID 21933601)
- Fluorocarbons inhibits the reaction [Lipopolysaccharides results in increased degradation of NFKBIA protein] (PMID 21933601)
- Fluorocarbons analog binds to and results in decreased activity of PTPN11 protein (PMID 27572461)
- Fluorocarbons inhibits the reaction [Lipopolysaccharides results in increased localization of RELA protein] (PMID 21933601)
- Fluorocarbons inhibits the reaction [Lipopolysaccharides results in increased secretion of TLR4 mRNA] (PMID 21933601)
- Fluorocarbons inhibits the reaction [Lipopolysaccharides results in increased secretion of TNF protein] (PMID 21933601)

Effects on cell and tissue processes:
- Fluorocarbons affects amino acid biosynthetic process, in Serum (PMID 32634666)
- Fluorocarbons results in increased apoptotic DNA fragmentation, in Semen (PMID 31841032)
- Fluorocarbons affects arachidonic acid metabolic process, in Serum (PMID 33991873)
- Fluorocarbons affects aromatic amino acid metabolic process, in Serum (PMID 32738061)
- [Fluorocarbons affects aromatic amino acid metabolic process] which affects the abundance of Thyroxine, in Plasma (PMID 36821578)
- Fluorocarbons affects bile acid biosynthetic process, in Fetal Blood (PMID 33991873)
- [Fluorocarbons results in increased abundance of perfluorodecanoic acid] which results in decreased bone mineralization, in Femur (PMID 35750749)
- [Fluorocarbons results in increased abundance of perfluorohexanesulfonic acid] which results in decreased bone mineralization, in Femur (PMID 35750749)
- [Fluorocarbons results in increased abundance of perfluorohexanesulfonic acid] which results in increased bone mineralization, in Femur (PMID 35750749)
- [Fluorocarbons results in increased abundance of perfluoro-n-nonanoic acid] which results in decreased bone mineralization, in Femur (PMID 35750749)
- [Fluorocarbons results in increased abundance of perfluoro-n-nonanoic acid] which results in increased bone mineralization, in Femur (PMID 35750749)
- [Fluorocarbons results in increased abundance of perfluorooctane sulfonic acid] which results in decreased bone mineralization, in Femur (PMID 35750749)
- [Fluorocarbons results in increased abundance of perfluorooctanoic acid] which results in decreased bone mineralization, in Femur (PMID 35750749)
- [Fluorocarbons results in increased abundance of perfluorooctanoic acid] which results in increased bone mineralization, in Femur (PMID 35750749)
- Fluorocarbons affects branched-chain amino acid metabolic process, in Serum (PMID 32738061)
- Fluorocarbons affects DNA methylation on cytosine within a CG sequence, in Blood (PMID 33007577)
- [[Fluorocarbons results in increased abundance of perfluorohexanesulfonic acid] which affects epigenetic regulation of gene expression] which affects DNA methylation on cytosine within a CG sequence, in Placenta (PMID 39862910)
- [[Fluorocarbons results in increased abundance of perfluorooctane sulfonic acid] which affects epigenetic regulation of gene expression] which affects DNA methylation on cytosine within a CG sequence, in Placenta (PMID 39862910)
- [[Fluorocarbons results in increased abundance of perfluorooctanoic acid] which affects epigenetic regulation of gene expression] which affects DNA methylation on cytosine within a CG sequence, in Placenta (PMID 39862910)
- Fluorocarbons affects fatty acid biosynthetic process, in Plasma (PMID 36821578)
- [Fluorocarbons results in increased abundance of fluorotelomer phosphate diesters] which results in decreased female pregnancy (PMID 36240624)
- Fluorocarbons affects glycerophospholipid metabolic process, in Serum (PMID 32738061)
- Fluorocarbons affects lipid metabolic process, in Serum (PMID 32634666)
- Fluorocarbons affects lipid metabolic process, in Fetal Blood (PMID 32634666)
- [Fluorocarbons affects lipid metabolic process] which affects the abundance of Arachidonic Acid, in Plasma (PMID 36821578)
- [Fluorocarbons results in increased abundance of perfluorohexanesulfonic acid] which results in decreased oocyte maturation, in Ovary, Oocytes (PMID 36723383)
- [Fluorocarbons results in increased abundance of perfluorooctane sulfonic acid analog] which results in decreased oocyte maturation, in Ovary, Oocytes (PMID 36723383)
- [Fluorocarbons results in increased abundance of perfluorooctanoic acid analog] which results in decreased oocyte maturation, in Ovary, Oocytes (PMID 36723383)
- Fluorocarbons affects phosphatidylcholine metabolic process, in Fetal Blood (PMID 32634666)
- Fluorocarbons results in increased positive regulation of intracellular estrogen receptor signaling pathway, in Serum (PMID 30676078)
- Fluorocarbons results in decreased sperm motility, in Semen (PMID 31841032)
- Fluorocarbons affects sphingomyelin metabolic process, in Fetal Blood (PMID 32634666)
- Fluorocarbons affects steroid biosynthetic process, in Serum (PMID 33991873)
- Fluorocarbons affects steroid biosynthetic process, in Fetal Blood (PMID 33991873)
- Fluorocarbons affects tyrosine metabolic process, in Plasma (PMID 36821578)
